MNXR186082: nucleoside phosphotransferase

Reaction: Deoxy-Ribonucleoside-Monophosphates + Nucleosides = Deoxy-Ribonucleosides + 3-Prime-Nucleoside-Monophosphates
Not balanced or not checked.
EC numbers: 2.7.1.77 (nucleoside phosphotransferase)

The same reaction in each source database:
- ModelSEED rxn45068: Deoxy-Ribonucleosides + 3-Prime-Nucleoside-Monophosphates = Deoxy-Ribonucleoside-Monophosphates + Nucleosides
